Prophages

Organism: Bacillus subtilis 168
Source: SubtiWiki functional category

Parent categories: Prophages and mobile genetic elements

Sub-categories: PBSX prophage; SP-beta prophage; Skin element; Prophage 1; Prophage 3; Phage-related functions
